Pathway figure: BPMN Diagram of the metastatic breast cancer pathway (see legend explanation in Section 3
Paper: TreC_Metha: A Digital Application to Enhance Patient Agency, Therapy Compliance and Quality of Life in Metastatic Breast Cancer Patients. Antonella Ferro, et al. Curr Oncol. 2025 Jun;32(6). PMC12191562, F2
Text mining of the figure suggests these Homo sapiens genes: TRO, LPO, SYNPR, EMD, GCY, EIF2B5, ACOT12

Caption: BPMN Diagram of the metastatic breast cancer pathway (see legend explanation in Section 3.2). The colored boxes show where the TREC_platform is applied
